ACVR1+TGFBR2
Organism: Homo sapiens
Identifier: complex of P37173_Q04771

Regulation collected from pathway and interaction resources:
Signalling regulators without a cited paper, each acts on ACVR1+TGFBR2: TGFB1, TGFB2, TGFB3 [CellPhoneDB]

Intercellular roles and location: cell surface, plasma membrane transmembrane, receptor, transmembrane